Kinetic measurements of one enzymatic reaction
Escherichia coli: enzyme. Source: Structural and mechanistic studies of Escherichia coli nitroreductase with the antibiotic nitrofurazone. Reversed binding orientations in different redox states of the enzyme (PMID 15684426).
  forward direction; cofactor Riboflavin-5-phosphate
Escherichia coli: With NAD or NADP as acceptor (EC 1.7.1), nfsB (P38489). Source: Structural and mechanistic studies of Escherichia coli nitroreductase with the antibiotic nitrofurazone. Reversed binding orientations in different redox states of the enzyme (PMID 15684426).
  forward direction; cofactor Riboflavin-5-phosphate; rate law Michaelis-Menten; recombinant; 25 °C; kcat/Km(Nitrosobenzene) 1.52e+07 ± 2.2e+06 M^-1 s^-1, concentration(NADH) 6e-05 M, kcat 167 ± 14 s^-1, Km(Nitrosobenzene) 1.09e-05 ± 2.4e-06 M, concentration(Nitrosobenzene) 0 to 5e-05 M

Reaction: NADH + H+ + Nitrosobenzene <-> NAD+ + N-Hydroxyarylamine (SABIO-RK)